# MprA regulon

Organism: Erwinia carotovora subsp. atroseptica SCRI1043
Source: RegPrecise 3
Regulator type: Transcription factor
Regulation mode: repressor
Size: 5 genes in 2 operons
Method: comparative genomics reconstruction; positions are relative to the first gene's start codon

Regulated operons:
Operon acrA-acrB
  Site: ATTCAAGTATGTATGTAACATA at -107 (score 4.5)
  acrA (ECA1170): acriflavin resistance protein A
  acrB (ECA1169): acriflavin resistance protein B
Operon mprA-emrA-emrB
  Site: TTTAGTAACATTAGTTACTATG at -53 (score 5.4)
  mprA (ECA3511): Transcriptional repressor mprA (EmrR protein)
  emrA (ECA3512): multidrug resistance protein A
  emrB (ECA3513): multidrug resistance protein B

Biological process: Multidrug resistance
Effector: 2,4-Dinitrophenol; Carbonyl cyanide m-chlorophenylhydrazone
Regulator family: MarR
Regulator locus tag: ECA3511
Regulog: MprA - Enterobacteriales
